TGFB family member signaling and its target in CRC
Transforming Growth Factor β Superfamily Signaling in Development of Colorectal Cancer. Barbara Jung, et al. Gastroenterology. ;152(1):36-52. PMC5550896, F1

TGF-β family member signaling and its target in CRC. Members of the TGF-β family are commonly mutated in CRCs. Various ligands bind to specific cell surface receptor systems to affect downstream SMAD and non-SMAD signaling. Pathway members commonly mutated in CRC are in green, members affected in other GI cancers are in purple, and members that have been found altered in both are striped. As depicted in this simplified cartoon, there is frequent cross-regulation among upstream and downstream pathway members that are context dependent.

Automatic matches of the figure's words to Homo sapiens gene names (unchecked): TGFBR1, TGFBR2, BMPR2, ACVR2A, BMPR1A, ACVR2B, ACVR1B, BMPR1B, ACVR1C, SMAD5, SMAD1
